dGMP + dGTP = 2 dGDP
Rhea reaction RHEA:62144

Left side:
- dGMP [2'-deoxyguanosine 5'-monophosphate(2−)]: CHEBI:57673; formula C10H12N5O7P, charge -2; SMILES Nc1nc2c(ncn2[C@H]2C[C@H](O)[C@@H](COP(=O)([O-])[O-])O2)c(=O)[nH]1
- dGTP [dGTP(4−)]: CHEBI:61429; formula C10H12N5O13P3, charge -4; SMILES Nc1nc2c(ncn2[C@H]2C[C@H](O)[C@@H](COP(=O)([O-])OP(=O)([O-])OP(=O)([O-])[O-])O2)c(=O)[nH]1
Right side:
- 2 x dGDP [dGDP(3−)]: CHEBI:58595; formula C10H12N5O10P2, charge -3; SMILES Nc1nc2c(ncn2[C@H]2C[C@H](O)[C@@H](COP(=O)([O-])OP(=O)([O-])[O-])O2)c(=O)[nH]1
Reaction SMILES (left to right): NC1=NC2=C(N=CN2[C@H]2C[C@H](O)[C@@H](COP(=O)([O-])[O-])O2)C(=O)N1.N/C1=N/C2=C(N=CN2[C@H]2C[C@H](O)[C@@H](COP(=O)([O-])OP(=O)([O-])OP(=O)([O-])[O-])O2)C(=O)N1>>N/C1=N/C2=C(N=CN2[C@H]2C[C@H](O)[C@@H](COP(=O)([O-])OP(=O)([O-])[O-])O2)C(=O)N1.N/C1=N/C2=C(N=CN2[C@H]2C[C@H](O)[C@@H](COP(=O)([O-])OP(=O)([O-])[O-])O2)C(=O)N1
Status: approved, chemically balanced.
Gene Ontology function: GO:0106367 deoxynucleoside phosphate kinase activity, dGTP as phosphate donor
Specific form of: a 2'-deoxyribonucleoside 5'-phosphate + dGTP = a 2'-deoxyribonucleoside 5'-diphosphate + dGDP (RHEA:62128)

Enzymes curated in Swiss-Prot (1 proteins, 1 organisms):
- Escherichia phage T7 (Bacteriophage T7): 1.7, Nucleotide kinase gp1.7 (P03781; physiological direction left-to-right; experimental; PMID:20497505)

Literature: PMID:20497505
